MNXR129543: omega-amidase

Reaction: Succinylhydroxamate + H2O = succinate + hydroxylamine
Not balanced or not checked.
EC numbers: 3.5.1.3 (omega-amidase)

The same reaction in each source database:
- SABIO-RK 10235: H2O + Succinylhydroxamate = Succinate + Hydroxylamine
